Organism: Chlamydia trachomatis serovar L2 (strain ATCC VR-902B / DSM 19102 / 434/Bu)

Sub-pathway: glycine from L-serine
Step 1 of 1: Serine hydroxymethyltransferase, gene glyA (CTL0691), UniProt B0B804, EC 2.1.2.1
  (6R)-5,10-methylene-5,6,7,8-tetrahydrofolate + glycine + H2O = (6S)-5,6,7,8-tetrahydrofolate + L-serine [RHEA:15481]
  Cofactors: pyridoxal 5'-phosphate
  Location: Cytoplasm
  Function: Catalyzes the reversible interconversion of serine and glycine with tetrahydrofolate (THF) serving as the one-carbon carrier. This reaction serves as the major source of one-carbon groups required for the biosynthesis of purines, thymidylate, methionine, and other important biomolecules. Also exhibits THF-independent aldolase activity toward beta-hydroxyamino acids, producing glycine and aldehydes, via a retro-aldol mechanism.
  Evidence for the pathway: by sequence model

Pathway: glycine biosynthesis (amino-acid biosynthesis) in Chlamydia trachomatis serovar L2 (strain ATCC VR-902B / DSM 19102 / 434/Bu).
